# SUSD6
Organism: Homo sapiens
Identifier: Q92537
Protein name: Sushi domain-containing protein 6

Regulation collected from pathway and interaction resources:
1. MYC (Myc proto-oncogene protein) inhibits SUSD6 [SPIKE; PMID 17093053]
2. AR (Androgen receptor) induces transcription of SUSD6 [DoRothEA-A, DoRothEA-reviews, HTRIdb, DoRothEA confidence A; PMID 20610535]
3. Binding partners, no direction known: KRTAP10-8 [HuRI, IntAct; PMID 25416956, 32296183]

Intercellular roles and location: cell surface, intracellular, plasma membrane transmembrane, transmembrane